A drug

Properties
- Source: Catalpa ovata, Catalpa bungei
- Component: Catalposide, Catalpalactone, Potassic salts, Catalpol, p-Hydroxybenzoic acid

Efficacy
- Diuretic

This drug is Catalpa fruit (JP18).
KEGG drug D06705
Also called: Catalpa fruit (TN)

Classification
- Therapeutic category of drugs in Japan > 5  Crude drugs and Chinese medicine formulations > 51  Crude drugs > 510  Crude drugs > 5100  Crude drugs
- Classification of Japanese OTC drugs > Agents for circulatory system and blood > 25 Other drugs for circulatory system and blood
- Risk category of Japanese OTC drugs > Second-class OTC drugs > Crude drugs > Catalpa fruit
- Risk category of Japanese OTC drugs > Third-class OTC drugs > Crude drugs > Catalpa fruit
- Crude drugs > Dicot plants: asterids > Bignoniaceae (trumpet-creeper family)
- Drugs listed in the Japanese Pharmacopoeia > Crude drugs

Comment
- Bignoniaceae (trumpet-creeper family) Catalpa fruit
- Major component: Catalposide
- Therapeutic category: 5100
- Product: D06705<JP>

Cross-references
- PubChem: 47208356
